MNXR130301: PFK(ppi)

Reaction: diphosphate (MNXM11) + keto-D-fructose 6-phosphate (MNXM89629) = beta-D-fructose 1,6-bisphosphate (MNXM1364229) + H(+) (MNXM1) + phosphate (MNXM9)
Mass and charge balanced.
EC numbers: 2.7.1.90 (diphosphate--fructose-6-phosphate 1-phosphotransferase)

The same reaction in each source database:
- SABIO-RK 1119: Diphosphate + D-Fructose 6-phosphate = Phosphate + D-Fructose 1,6-bisphosphate
- SABIO-RK 14403: Diphosphate + Fructose 6-phosphate = Phosphate + Fructose 1,6-bisphosphate
- VMH PFK_ppi_ (PFK(ppi)): Diphosphate + D-Fructose 6-phosphate => h + hydrogenphosphate + D-Fructose 1,6-bisphosphate
